Ras and EF-hand domain-containing protein
KEGG ortholog K17199
Symbol: RASEF, RAB45

Functional classification
- KEGG Orthology (KO) > Brite Hierarchies > Protein families: signaling and cellular processes > GTP-binding proteins
- KEGG Orthology (KO) > Brite Hierarchies > Protein families: signaling and cellular processes > Domain-containing proteins not elsewhere classified
- GTP-binding proteins > Small (monomeric) G-proteins > Rab Family > Rab45
- Domain-containing proteins not elsewhere classified > EF-hand domain-containing proteins > Other EF-hand domain-containing proteins

Genes in model organisms
- Homo sapiens (human): RASEF, CRACR2B, CRACR2A
- Mus musculus (house mouse): Cracr2b, Rasef, Cracr2a
- Caenorhabditis elegans (nematode): rsef-1
- Rattus norvegicus (rat): Rasef, Cracr2b, Cracr2a
- Danio rerio (zebrafish): cracr2aa, cracr2ab, rasef, rasef2, cracr2b

References
- Shintani M et al. Characterization of Rab45/RASEF containing EF-hand domain and a coiled-coil motif as a self-associating GTPase. Biochem Biophys Res Commun 357:661-7 (2007) doi:10.1016/j.bbrc.2007.03.206
